Network of putative senolytic compounds with their biological targets
Chemoinformatic Screening for the Selection of Potential Senolytic Compounds from Natural Products. Oscar Salvador Barrera-Vázquez, et al. Biomolecules. 2021 Mar;11(3):467. PMC8004226, F6

A network of putative senolytic compounds with their biological targets. (A) Interactions of tanshinone I with its phamarcological targets: TOP1, CA1,CES1, ACHE, PTPN6 and RAD51. (B) Interactions of preussomerin C with its phamarcological targets: CCR1,CCR2,CCR3,CCR6,CCR7,CCR8, CCR9, CXCL10, FOS and JUN. (C) Interactions of hinokitiol with its phamarcological targets: HDAC1, HDAC2, HDAC4, HDAC5,HDAC6, HDAC8, and TYR. The compound-target network was generated with CoSE Layout in Cytoscape software, version 3.8.2 []. The network was constructed with several pathways involved in senescence represented with the nodes of different colors and compounds (Methods): Nodes represent compounds or targets related to senescence according to their color. An edge represents a relation obtained from BindingDB. Abbreviations: DNA topoisomerase 1 (TOP1), carbonic anhydrase 1 (CA1), liver carboxylesterase 1 (CES1), acetylcholinesterase (ACHE), tyrosine-protein phosphatase non-receptor type 6 (PTPN6), DNA repair protein RAD51 homolog 1 (RAD51), CC chemokine receptor 1–3,6–9 (CCR1–3, 6–9), C-X-C motif chemokine ligand 10 (CXCL10), Jun Proto-Oncogene, AP-1 Transcription Factor Subunit (JUN), Fos Proto-Oncogene, AP-1 Transcription Factor Subunit (FOS), histone deacetylase 1,2,4–6,8 (HDAC1,2,4–6,8), tyrosine-protein phosphatase non-receptor type 6 (TYR), DNA damage/telomere stress-induced senescence (DD/TSIS), pentose phosphate pathway and glycolysis in senescent cells (PPPsc), oncogene-induced senescence (OIS), DNA damage response (DDR), oxidative stress-induced senescence (OSIS), glycolysis in senescence (Gis), senescence-associated secretory phenotype (SASP), intrinsic pathways for apoptosis (IPFA) and the cell cycle (CC).

Automatic matches of the figure's words to Homo sapiens gene names (unchecked): PTPN6, ACHE, RAD51, JUN, HDAC2
